Automatic matches of the figure's words to Homo sapiens gene names (unchecked): LEP, MMP25, XRCC6, VTN, APOA1, PON1, MYBL2, CTNNB1, JUND, TGFBR2, JUN, CLU, LTBP4

Caption: Clusterin as a critical signaling node. A, Candidate genes identified by DNA microarray were analyzed with the Ingenuity software tool to construct an objective signaling network. Up-regulated genes in the PE-treated rats are shown in red; down-regulated genes are depicted in green. B and C, Analysis of the network demonstrates a link between clusterin and the TGF-β signaling pathway. Components of the network are listed in B with fold change compared with control. Regulatory network showing potential interactions between molecules is shown in C.
Paper: A Signaling Network in Phenylephrine-Induced Benign Prostatic Hyperplasia. Jayoung Kim, et al. Endocrinology. 2009 Aug;150(8):3576-3583. PMC2717887, Figure 2
Pathway figure: Clusterin as a critical signaling node
